MNXR206019: reaction in the MetaNetX namespace

Reaction: lovastatin-hydroxyacid form (MNXM1372799) [side 1] = lovastatin-hydroxyacid form (MNXM1372799) [side 2]
Mass and charge balanced. Transport between compartments.

The same reaction in each source database:
- VMH LVSTACIDitr: lovastatin-hydroxyacid form [cytosol] => lovastatin-hydroxyacid form [endoplasmic reticulum]
